1D-myo-inositol 3,4,5,6-tetrakisphosphate(8-) (Homo sapiens): relations recorded in Recon X
Pathway Commons derived these pairs by rule from the database's reactions. Any PMIDs belong to those reactions, and may not test the pair.

1D-myo-inositol 3,4,5,6-tetrakisphosphate(8-) is used to produce myo-inositol 1,3,4,5,6-pentakisphosphate(10-) [PMID 2906139, 8662638, 11042108, 17616525, 18272466].